MNXR205444: reaction in the MetaNetX namespace

Reaction: (S)-carnitine (MNXM1105736) [side 1] + 10Z,13Z,16Z-Docosatrienoylcarnitine (MNXM1560474) [side 2] = (S)-carnitine (MNXM1105736) [side 2] + 10Z,13Z,16Z-Docosatrienoylcarnitine (MNXM1560474) [side 1]
Mass and charge balanced. Transport between compartments.
Compounds:
- (S)-carnitine (MNXM1105736; chebi:11060), C7H15NO3, charge 0, SMILES C[N+](C)(C)C[C@@H](O)CC(=O)[O-]
- 10Z,13Z,16Z-Docosatrienoylcarnitine (MNXM1560474; vmhM:M00263), C29H51NO4, charge 0, SMILES CCCCCC=CCC=CCC=CCCCCCCCCC(=O)OC(CC(=O)[O-])C[N+](C)(C)C

The same reaction in each source database:
- VMH HMR_2775: L-Carnitine [mitochondrion] + 10Z,13Z,16Z-Docosatrienoylcarnitine [cytosol] => L-Carnitine [cytosol] + 10Z,13Z,16Z-Docosatrienoylcarnitine [mitochondrion]
- VMH HMR_2904: L-Carnitine [endoplasmic reticulum] + 10Z,13Z,16Z-Docosatrienoylcarnitine [cytosol] => L-Carnitine [cytosol] + 10Z,13Z,16Z-Docosatrienoylcarnitine [endoplasmic reticulum]
